# TsrR regulon

Organism: Shewanella sp ANA-3
Source: RegPrecise 3
Regulator type: Transcription factor
Size: 9 genes in 2 operons
Method: comparative genomics reconstruction; positions are relative to the first gene's start codon

Regulated operons:
Operon tsrA-tsrB-tsrC-tsrD-tsrE-tsrF
  Site: CTCTTTTTAGATCTAAAAAGCC at -253 (score 6.4)
  tsrA (Shewana3_0489): Predicted thiosulfate respiratory reductase, cytochrome c-552/4 subunit TsrA
  tsrB (Shewana3_0490): Predicted thiosulfate respiratory reductase, rhodanese domain protein TsrB
  tsrC (Shewana3_0491): Predicted thiosulfate respiratory reductase maturation protein TsrC, peptidyl-prolyl cis-trans isomerase
  tsrD (Shewana3_0492): Predicted thiosulfate respiratory reductase maturation protein TsrD, cytochrome c-type heme lyase
  tsrE (Shewana3_0493): Predicted thiosulfate respiratory reductase, 4Fe-4S protein TsrE
  tsrF (Shewana3_0494): Predicted thiosulfate respiratory reductase, integral transmembrane protein TsrF
Operon ccmF-2-ccmL-ccmH
  Site: GGCTTTTTAGATCTAAAAAGAG at -284 (score 6.4)
  ccmF-2 (Shewana3_0488): Cytochrome c heme lyase subunit CcmF
  ccmL (Shewana3_0487): Cytochrome c heme lyase subunit CcmL
  ccmH (Shewana3_0486): Thioredoxin

Biological process: Thiosulfate reduction
Effector: Thiosulfate
Regulator family: [Other]
Regulator locus tag: Shewana3_0499
Regulog: TsrR - Shewanellaceae
